Reaction: 3 Hydroxy 6acetylthiohexanoic acid (MNXM1092435) + ATP (MNXM3) + CoA (MNXM727276) = 3 Hydroxy 6 acetylthiohexanoyl CoA (MNXM1092436) + diphosphate (MNXM11) + AMP (MNXM728294)
Not balanced or not checked.
Compounds:
- 3 Hydroxy 6acetylthiohexanoic acid (MNXM1092435; biggM:R_3h6atha)
- ATP (MNXM3; chebi:30616), C10H12N5O13P3, charge -4, SMILES NC1=NC=NC2=C1N=CN2[C@@H]1O[C@H](COP(=O)([O-])OP(=O)([O-])OP(=O)([O-])[O-])[C@@H](O)[C@H]1O
- CoA (MNXM727276; chebi:57287), C21H32N7O16P3S, charge -4, SMILES CC(C)(COP(=O)([O-])OP(=O)([O-])OC[C@H]1O[C@@H](N2C=NC3=C2N=CN=C3N)[C@H](O)[C@@H]1OP(=O)([O-])[O-])[C@@H](O)C(=O)NCCC(=O)NCCS
- 3 Hydroxy 6 acetylthiohexanoyl CoA (MNXM1092436; biggM:R_3h6athcoa)
- diphosphate (MNXM11; chebi:33019), HO7P2, charge -3, SMILES [H]OP(=O)([O-])OP(=O)([O-])[O-]
- AMP (MNXM728294; chebi:456215), C10H12N5O7P, charge -2, SMILES NC1=NC=NC2=C1N=CN2[C@@H]1O[C@H](COP(=O)([O-])[O-])[C@@H](O)[C@H]1O

The same reaction in each source database:
- BiGG: AMP C10H12N5O7P + Diphosphate + 3 Hydroxy 6 acetylthiohexanoyl CoA = ATP C10H12N5O13P3 + Coenzyme A + 3 Hydroxy 6acetylthiohexanoic acid

Names: R 3 Hydroxyacid Acyl CoA Synthetase Acetylthio C60

Source identifiers: BiGG ACSPHACT60
MetaNetX MNXR154405
